Regulated entity: KIRREL1
Type: protein
Organism: Homo sapiens
Identifier: Q96J84
Protein name: Kin of IRRE-like protein 1

Curated causal relations that act on it:
1. FYN (Tyrosine-protein kinase Fyn) up-regulates the activity of KIRREL1 by phosphorylation at Tyr606 (KDPTNGYyNVRAHED), Tyr605 (MKDPTNGyYNVRAHE).
  Evidence (PMID 18258597; Homo sapiens, HEK-293 cell): Here we have characterized Neph1, another SD component, as a novel substrate of SFK. Fyn interacts with and phosphorylates the cytoplasmic domain of Neph1 in vitro and in intact cells. Both tyrosine 637 and 638 of Neph1 are crucial for Neph1-Grb2 binding.